MNXR112996: L-phenylalanine,NADPH:oxygen oxidoreductase (N-hydroxylating)

Reaction: N-hydroxy-L-phenylalanine (MNXM2702) + [Oxidized NADPH---hemoprotein reductase] (MNXM729103) + H2O (WATER) = [Reduced NADPH---hemoprotein reductase] (MNXM728239) + O2 (MNXM735438) + L-phenylalanine (MNXM741664)
Not balanced or not checked.
Compounds:
- N-hydroxy-L-phenylalanine (MNXM2702; chebi:58726), C9H10NO3, charge -1, SMILES O=C([O-])[C@H](CC1=CC=CC=C1)NO
- [Oxidized NADPH---hemoprotein reductase] (MNXM729103; keggC:C03161)
- H2O (WATER; mnx:WATER), H2O, charge 0, SMILES [H]O[H]
- [Reduced NADPH---hemoprotein reductase] (MNXM728239; keggC:C03024)
- O2 (MNXM735438; chebi:15379), O2, charge 0, SMILES O=O
- L-phenylalanine (MNXM741664; chebi:58095), C9H11NO2, charge 0, SMILES [NH3+][C@@H](CC1=CC=CC=C1)C(=O)[O-]
EC numbers: 1.14.14.40 (phenylalanine N-monooxygenase)

The same reaction in each source database:
- KEGG R09579 (L-phenylalanine,NADPH:oxygen oxidoreductase (N-hydroxylating)): L-Phenylalanine + Oxygen + [Reduced NADPH---hemoprotein reductase] <=> N-Hydroxy-L-phenylalanine + [Oxidized NADPH---hemoprotein reductase] + H2O
